Pathway figure: GABA metabolic pathway
Paper: Disorders of GABA metabolism: SSADH and GABA-transaminase deficiencies. Mahsa Parviz, et al. J Pediatr Epilepsy. ;3(4):217-227. PMC4256671, Figure 1
Candidate Homo sapiens genes, from OCR of the figure and alias matching: ALDH5A1, ABAT
